PSORS1C2: pathway-derived functional interactions
Reactome functional interaction network. Organism: Homo sapiens.

PSORS1C2 is acted on by [expression control] JUN.